Reaction: beta-nicotinamide D-riboside (MNXM1101283) + phosphate (MNXM9) = alpha-D-ribose 1-phosphate (MNXM1103205) + H(+) (MNXM1) + nicotinamide (MNXM216)
Mass and charge balanced.
Compounds:
- beta-nicotinamide D-riboside (MNXM1101283; chebi:15927), C11H15N2O5, charge 1, SMILES NC(=O)C1=C[N+]([C@@H]2O[C@H](CO)[C@@H](O)[C@H]2O)=CC=C1
- phosphate (MNXM9; chebi:43474), HO4P, charge -2, SMILES [H]OP(=O)([O-])[O-]
- alpha-D-ribose 1-phosphate (MNXM1103205; chebi:57720), C5H9O8P, charge -2, SMILES O=P([O-])([O-])O[C@H]1O[C@H](CO)[C@@H](O)[C@H]1O
- H(+) (MNXM1; mnx:PROTON), H, charge 1, SMILES [H+]
- nicotinamide (MNXM216; chebi:17154), C6H6N2O, charge 0, SMILES NC(=O)C1=CC=CN=C1

The same reaction in each source database:
- BiGG: H+ + Nicotinamide + Alpha-D-Ribose 1-phosphate = Phosphate + N Ribosylnicotinamide C11H15N2O5
- BiGG: Nicotinamide + Alpha-D-Ribose 1-phosphate = Phosphate + N Ribosylnicotinamide C11H15N2O5
- KEGG: Nicotinamide-beta-riboside + Orthophosphate <=> Nicotinamide + alpha-D-Ribose 1-phosphate
- MetaCyc: nicotinamide + alpha-D-ribose-1-phosphate + H+ <= 1-(beta-D ribofuranosyl)nicotinamide + phosphate
- ModelSEED: Phosphate + N-Ribosylnicotinamide = H+ + Nicotinamide + Ribose 1-phosphate
- VMH: hydrogenphosphate + N-Ribosylnicotinamide => h + Nicotinamide + alpha-D-Ribose 1-phosphate

Names: Purine nucleoside phosphorylase; Purine-nucleoside phosphorylase; N-ribosylnicotinamide:orthophosphate ribosyltransferase; N-Ribosylnicotinamide:orthophosphate ribosyltransferase; R02294; purine-nucleoside phosphorylase
EC numbers: 2.4.2; 2.4.2.1 (purine-nucleoside phosphorylase)
Source identifiers: BiGG PNP, BiGG PNP_1, KEGG R02294, MetaCyc RXN0-7092, ModelSEED rxn01646, VMH PNP
MetaNetX MNXR188678
